BRI1, protein brassinosteroid insensitive 1 (Arabidopsis thaliana)

Lipid-related gene in the LIPID MAPS Proteome Database (LMP011082). Gene ID 830095. UniProt O22476.

Synonyms: ATBRI1; BIN1; BR INSENSITIVE 1; BRASSINOSTEROID INSENSITIVE 1; BRI1; CABBAGE 2; CBB2; DWARF 2; DWF2; F23K16.30; F23K16_30
Alternate names: protein brassinosteroid insensitive 1
EC Number: 2.7.10.1
Summary: Encodes a plasma membrane localized leucine-rich repeat receptor kinase involved in brassinosteroid signal transduction. BRI1 ligand is brassinolide which binds at the extracellular domain. Binding results in phosphorylation of the kinase domain which activates the BRI1 protein leading to BR responses. Residue T-1049 and either S-1044 or T-1045 were essential for kinase function in vitro and normal BRI1 signaling in planta. Although BAK1 and BRI1 alone localize in the plasma membrane, when BAK1 and BRI1 are coexpressed, the heterodimer BAK1/BRI1 they form is localized in the endosome. BRI1 appears to be involved in the autonomous pathway that regulates the transition to flowering, primarily through its effects on FLC expression levels, as uncovered by double mutant analyses. This most likely occurs as a result of BRI1-dependent effects on histone acetylation, but not histone triMeH3K4 methylation, at the FLC locus.
Catalytic Activity: ATP + a protein = ADP + a phosphoprotein.
Catalytic Activity: ATP + a [protein]-L-tyrosine = ADP + a [protein]-L-tyrosine phosphate. {ECO:0000255 PROSITE- ProRule:PRU10027}.
Disruption Phenotype: Dwarf phenotype and aberrant leaf shape. {ECO:0000269 PubMed:10557222}.
Enzyme Regulation: Activated by Ser and Thr phosphorylation.
Function: Receptor with a dual specificity kinase activity acting on both serine/threonine- and tyrosine-containing substrates. Regulates, in response to brassinosteroid binding, a signaling cascade involved in plant development, including expression of light- and stress-regulated genes, promotion of cell elongation, normal leaf and chloroplast senescence, and flowering. Binds brassinolide, and less effectively castasterone, but not 2,3,22,23-O-tetramethylbrassinolide or ecdysone. May be involved in a feedback regulation of brassinosteroid biosynthesis. Phosphorylates BRI1-associated receptor kinase 1 (BAK1), Transthyretin-Like protein (TTL) and SERK1 on 'Ser-299' and 'Thr- 462' in vitro. May have a guanylyl cyclase activity. {ECO:0000269 PubMed:10557222, ECO:0000269 PubMed:10938344, ECO:0000269 PubMed:17138891, ECO:0000269 PubMed:17520012, ECO:0000269 PubMed:18694562, ECO:0000269 PubMed:19124768}.
Ptm: Autophosphorylated on Tyr-831, Tyr-956 and maybe Tyr-1072. Phosphorylated on at least 12 sites, with a preference for Ser residues. Transphosphorylated on Ser-887 by SERK1 and on Ser-838, Thr-846, Ser-858 and Ser-1166 by BAK1. Phosphorylation on Ser-1166 enhances the kinase activity. {ECO:0000269 PubMed:11027724, ECO:0000269 PubMed:12150928, ECO:0000269 PubMed:12150929, ECO:0000269 PubMed:15894717, ECO:0000269 PubMed:18694562, ECO:0000269 PubMed:19105183, ECO:0000269 PubMed:19124768}.
Ptm: Glycosylated. {ECO:0000269 PubMed:17588517}.
Similarity: Belongs to the protein kinase superfamily. Ser/Thr protein kinase family. {ECO:0000255 PROSITE-ProRule:PRU00159}.
Similarity: Contains 1 protein kinase domain. {ECO:0000255 PROSITE-ProRule:PRU00159}.
Similarity: Contains 25 LRR (leucine-rich) repeats. {ECO:0000305}.
Subcellular Location: Cell membrane; Single-pass type I membrane protein. Endosome membrane; Single-pass type I membrane protein.
Subunit: Monomer or homodimer in the plasma membrane. Heterodimer with BAK1 in the endosomes. Interacts with SERK1 and TTL in a kinase-dependent manner. Component of the SERK1 signaling complex, composed of KAPP, CDC48A, GRF6 or GRF7, SERK1, SERK2, SERK3/BAK1 and BRI1. Interacts with CDG1 (PubMed:21855796). {ECO:0000269 PubMed:12150928, ECO:0000269 PubMed:12150929, ECO:0000269 PubMed:15319482, ECO:0000269 PubMed:15548744, ECO:0000269 PubMed:15894717, ECO:0000269 PubMed:16473966, ECO:0000269 PubMed:17905839, ECO:0000269 PubMed:18694562, ECO:0000269 PubMed:21855796}.
Tissue Specificity: Expressed ubiquitously. {ECO:0000269 PubMed:10938344, ECO:0000269 PubMed:9298904}.
KEGG pathways: Plant hormone signal transduction
GO function: ATP binding (IEA); identical protein binding (IPI); protein heterodimerization activity (IPI); protein homodimerization activity (IDA); protein kinase activity (IDA); protein serine/threonine kinase activity (IDA); steroid binding (IDA); transmembrane receptor protein tyrosine kinase activity (IEA)
GO process: anther wall tapetum cell differentiation (IMP); brassinosteroid homeostasis (IEP); brassinosteroid mediated signaling pathway (IMP); detection of brassinosteroid stimulus (IMP); leaf development (IMP); negative regulation of cell death (IMP); pollen exine formation (IMP); positive regulation of flower development (IGI); regulation of seedling development (IMP); response to UV-B (IGI)
GO component: endosome (IDA); integral component of membrane (IEA); plasma membrane (IDA); protein complex (IPI)
Domains: Concanavalin A-like lectin/glucanase domain; Leucine-rich repeat; Leucine-rich repeat-containing N-terminal, type 2; Protein kinase domain; Protein kinase, ATP binding site; Protein kinase-like domain; Serine/threonine-protein kinase, active site